Left side:
- 2-trans,4-trans-xanthoxin: CHEBI:91126; formula C15H22O3, charge 0; SMILES CC(/C=C/[C@@]12O[C@]1(C)C[C@@H](O)CC2(C)C)=C\C=O
- NAD(+) [NAD(1−)]: CHEBI:57540; formula C21H26N7O14P2, charge -1; SMILES NC(=O)c1ccc[n+]([C@@H]2O[C@H](COP(=O)([O-])OP(=O)([O-])OC[C@H]3O[C@@H](n4cnc5c(N)ncnc54)[C@H](O)[C@@H]3O)[C@@H](O)[C@H]2O)c1
Right side:
- 2-trans-(+)-abscisic aldehyde: CHEBI:91130; formula C15H20O3, charge 0; SMILES CC1=CC(=O)CC(C)(C)[C@@]1(O)/C=C/C(C)=C/C=O
- NADH [NADH(2−)]: CHEBI:57945; formula C21H27N7O14P2, charge -2; SMILES NC(=O)C1=CN([C@@H]2O[C@H](COP(=O)([O-])OP(=O)([O-])OC[C@H]3O[C@@H](n4cnc5c(N)ncnc54)[C@H](O)[C@@H]3O)[C@@H](O)[C@H]2O)C=CC1
- H(+) [hydron]: CHEBI:15378; formula H, charge 1; SMILES [H+]
Reaction SMILES (left to right): [H]C(=O)/C=C(C)/C=C/[C@@]12O[C@]1(C)C[C@@H](O)CC2(C)C.NC(=O)C1=CC=C[N+]([C@@H]2O[C@H](COP(=O)([O-])OP(=O)([O-])OC[C@H]3O[C@@H](N4C=NC5=C4N=CN=C5N)[C@H](O)[C@@H]3O)[C@@H](O)[C@H]2O)=C1>>[H]C(=O)/C=C(C)/C=C/[C@@]1(O)C(C)=CC(=O)CC1(C)C.NC(=O)C1=CN([C@@H]2O[C@H](COP(=O)([O-])OP(=O)([O-])OC[C@H]3O[C@@H](N4C=NC5=C4N=CN=C5N)[C@H](O)[C@@H]3O)[C@@H](O)[C@H]2O)C=CC1.[H+]
Status: approved, chemically balanced.

Enzymes curated in Swiss-Prot (1 proteins, 1 organisms):
- Arabidopsis thaliana (Mouse-ear cress): ABA2, Xanthoxin dehydrogenase (Q9C826; physiological direction left-to-right; experimental; PMID:12172025)

Literature: PMID:12172025

These participants make up RHEA:49312: 2-trans,4-trans-xanthoxin + NAD(+) = 2-trans-(+)-abscisic aldehyde + NADH + H(+)
